UMI-77
Mus musculus, Comparative Toxicogenomics Database, MeSH C000592878

Effects on cell and tissue processes:
- [BAX gene mutant form co-treated with BAK1 gene mutant form] inhibits the reaction [UMI-77 results in increased positive regulation of apoptotic process], in Embryo, Mammalian, Fibroblasts (PMID 24019208)
